NRF2 signalling pathway: New insights and progress in the field of wound healing
NRF2 signalling pathway: New insights and progress in the field of wound healing. Yang Liu, et al. J Cell Mol Med. 2021 Jul;25(13):5857-5868. PMC8406474, F3

The main regulation modes of NRF2 signalling pathway. The regulation of NRF2 signalling pathway mainly includes the following: regulation of calcium ion (the overexpression of HO‐1 is caused by the increase of calcium ion concentration, and the overexpression of HO‐1 can inhibit the transduction of PI3K/AKT signalling pathway), mitochondria oxidative stress (NRF2 is the main transcription factor expressed by SIRT3, so the expression of SIRT3 can be enhanced by regulating NRF2 to optimize the therapeutic effect of mesenchymal stem cells on skin wound healing), ferroptosis (NRF2 downstream target genes HO‐1, GCLC, NQO‐1 and SLC7A11, by participating in lipid peroxidation), pyroptosis (activate the Nrf2 pathway, promote cell apoptosis and inhibit the activation of inflammasome NLRP3), autophagy (arsenite affects the expression of Nrf2 and mTOR through the PI3K/AKT pathway, as well as its effect on P62 and ATG genes), programmed cell necrosis (the regulatory relationship between Nrf2 and receptor‐interacting proteins RIP1 and RIP3) and oxeiptosis (activates oxygen free radicals through the KEAP1‐PGAM5‐AIFM1 pathway, independent of caspase)

Possible Homo sapiens genes, matched automatically to the figure's text: GCLC, NLRP3, SIRT3, AR, MTOR, AIFM1, PGAM5, KEAP1
